# phosphatidylserine sn-1 acylhydrolase
EC 3.1.1.111
Class: Hydrolases > Acting on ester bonds > Carboxylic-ester hydrolases
Systematic name: 3-sn-phosphatidyl-L-serine sn-1 acylhydrolase
Also called: phosphatidylserine-specific phospholipase A1; PS-PLA1; PLA1A (gene name)

[Reaction]
* (1) a phosphatidylserine + H2O = a 2-acyl-1-lyso-phosphatidylserine + a fatty acid
* (2) a 1-acyl-2-lyso-phosphatidylserine + H2O = glycerophosphoserine + a fatty acid

[Reactions in KEGG]
* Phosphatidylserine + H2O <=> 2-Acyl-sn-glycero-3-phosphoserine + Fatty acid (R04034)
* 1-Acyl-sn-glycero-3-phosphoserine + H2O <=> Glycerophosphoserine + Fatty acid (R12537)

[Substrates]
* phosphatidylserine; H2O; 1-acyl-2-lyso-phosphatidylserine

[Products]
* 2-acyl-1-lyso-phosphatidylserine; fatty acid; glycerophosphoserine

[Pathways]
* Glycerophospholipid metabolism (map00564)

[Comment]
* The enzyme, which has been described from mammals, is specific for phosphatidylserine and 2-lysophosphatidylserine, and does not act on phosphatidylcholine, phosphatidylethanolamine, phosphatidic acid or phosphatidylinositol.

[Orthologs]
* phosphatidylserine sn-1 acylhydrolase (PLA1A, K13618): human PLA1A

[History]
* EC 3.1.1.111 created 2019

[References]
* Sato T et al. Serine phospholipid-specific phospholipase A that is secreted from activated platelets. A new member of the lipase family. J Biol Chem 272:2192-8 (1997) PMID:8999922
* Nagai Y et al. An alternative splicing form of phosphatidylserine-specific phospholipase A1 that exhibits lysophosphatidylserine-specific lysophospholipase activity in humans. J Biol Chem 274:11053-9 (1999) PMID:10196188
* Hosono H et al. Phosphatidylserine-specific phospholipase A1 stimulates histamine release from rat peritoneal mast cells through production of 2-acyl-1-lysophosphatidylserine. J Biol Chem 276:29664-70 (2001) PMID:11395520
* Aoki J et al. Structure and function of phosphatidylserine-specific phospholipase A1. Biochim Biophys Acta 1582:26-32 (2002) PMID:12069807
